A lipid-related gene of Rattus norvegicus (LIPID MAPS Proteome Database).

Reactome pathways: Binding and Uptake of Ligands by Scavenger Receptors; Scavenging by Class F Receptors
GO function: low-density lipoprotein particle binding (IEA); scavenger receptor activity (IEA)
GO process: dendrite development (IEA); neuron remodeling (IEA); positive regulation of axon regeneration (IEA)
GO component: integral component of membrane (IEA)
Domains: EGF-like, conserved site; EGF-like, laminin; Epidermal growth factor-like domain; Insulin-like growth factor binding protein, N-terminal

Name of this entry: Scarf1, scavenger receptor class F, member 1 (Rattus norvegicus).